GET4: pathway-derived functional interactions
Reactome functional interaction network. Organism: Homo sapiens.

- GET4 is acted on by [catalysis, same complex, shared input] ALDH3A2, CYB5A, EMD, GET3, HMOX1, OTOF, SEC61B, SEC61G, SERP1, STX1A, STX5, UBE2J2, VAMP2, VAPA.
- GET4 is functionally linked, without direction, to [same complex, shared input] APP, PRNP, SGTA.
- GET4 is functionally linked, without direction, to [same complex] BAG6, UBL4A.